Collagen type I homotrimer
Organism: Homo sapiens
Complex Portal accession: CPX-4108
Also called: Type I collagen homotrimer
Assembly: Homotrimer.

A collagen fibrils type only found in foetal tissue, fibrosis and cancer tissue. Resistant to mammalian collagenases.

Properties: Triple-helices consisting of about 1000 amino acids per chain forming a coiled coil structure. Each polypeptide forms a left-handed helix in which every third residue, glycine, comes into the center of the superhelix. Propeptides (telopeptides) at both ends of the molecular precursor undergo highly complex fibrillogenesis.

Gene Ontology: collagen fibril organization (GO:0030199); collagen type I trimer (GO:0005584); extracellular matrix structural constituent (GO:0005201)

Components:
COL1A1 (Collagen alpha-1(I) chain, UniProt P02452), 3 copies

Evidence: biological system reconstruction evidence based on inference from background scientific knowledge used in manual assertion (ECO:0005547); wwpdb:5K31
References: PMID 1916105, PMID 17876790, PMID 562664, PMID 28281531